ferredoxin I (fdxA, PA3621)

Organism: Pseudomonas aeruginosa PAO1
Location: Cytoplasmic
General function: generation of precursor metabolites and energy
Specific function: iron-sulfur cluster binding, electron carrier activity

Gene Ontology:
Function: iron-sulfur cluster binding; electron carrier activity
Process: generation of precursor metabolites and energy